Organism: Candida glabrata CBS138
Source: YEASTRACT+
Targets: 1 genes: 1 with DNA binding evidence, 0 with expression evidence, 0 with both
Sign: positive means that the factor raises the gene's expression

RT-PCR - wt vs mutant promoter sequence (direct evidence; Kato 2010, PMID 19882662). Strain CBS138. Condition: Control. Genes positively regulated (1):
MET30

Regulon: MET4 regulon
Systematic name: CAGL0G06688g
